FOXD4L3 (Homo sapiens): relations recorded in Comparative Toxicogenomics Database

FOXD4L3 is affected by aflatoxin B1 [PMID 27153756]; aristolochic acid A [PMID 33212167]; calcitriol [PMID 21592394]; testosterone [PMID 21592394]; valproic acid [PMID 29154799].